Organism: Corynebacterium kroppenstedtii DSM 44385
Source: RegPrecise 3
Regulator type: Transcription factor
Regulation mode: repressor
Size: 4 genes in 2 operons
Method: comparative genomics reconstruction; positions are relative to the first gene's start codon

Regulated operons:
- znuA-znuC-znuB. Site: AATTGACATCATATTTCATTA at -38 (score 5.1). Genes: znuA (ckrop_0347): Zinc ABC transporter, periplasmic-binding protein ZnuA; znuC (ckrop_0346): Zinc ABC transporter, ATP-binding protein ZnuC; znuB (ckrop_0345): Zinc ABC transporter, inner membrane permease protein ZnuB.
- yciC. Site: TATTGACATTGTGTATCATTA at -164 (score 5.1). Genes: yciC (ckrop_1235): Putative metal chaperone, involved in Zn homeostasis, GTPase of COG0523 family.

Regulon: Zur regulon
Biological process: Zinc homeostasis
Effector: Zinc ion, (Zn2+)
Regulator family: FUR
Regulator locus tag: ckrop_1315
Regulog: Zur - Corynebacteriaceae
